MNXR174202: guanosine triphosphate-adenylate kinase

Reaction: ADP + Nucleoside-Diphosphates = Nucleoside-Triphosphates + AMP
Mass and charge balanced.
EC numbers: 2.7.4.10 (nucleoside-triphosphate--adenylate kinase)

The same reaction in each source database:
- ModelSEED rxn17701 (guanosine triphosphate-adenylate kinase; 2.7.4.10-RXN.c; GTP:AMP phosphotransferase; isozyme 3 of adenylate kinase; nucleoside triphosphate-adenosine monophosphate transphosphorylase; nucleoside-triphosphate-adenylate kinase; nucleoside-triphosphate:AMP phosphotransferase): AMP + H+ + Nucleoside-Triphosphates = ADP + Nucleoside-Diphosphates
